Thyroglobulin 3-Iodotyrosine (cpd16535) in ModelSEED biochemistry

formula C10H9IN2O3R2, charge 0, mass 163.0; SMILES *NC(=O)[C@H](Cc1ccc(O)c(I)c1)NC(*)=O

Synonyms: [Thyroglobulin]-3-iodo-L-tyrosine; [thyroglobulin]-3-iodo-L-tyrosine

KEGG C16732

Formed in:
- I2 + Thyroglobulin L-tyrosine <=> H+ + HI + Thyroglobulin 3-Iodotyrosine (rxn12163, EC 1.11.1.8)
- I2 + Thyroglobulin L-tyrosine <=> H+ + I- + Thyroglobulin 3-Iodotyrosine (rxn39906)
- H2O2 + H+ + I- + Thyroglobulin L-tyrosine <=> 2 H2O + Thyroglobulin 3-Iodotyrosine (rxn52726)
Consumed in:
- I2 + Thyroglobulin 3-Iodotyrosine <=> H+ + HI + Thyroglobulin 3,5-diiodotyrosine (rxn12164, EC 1.11.1.8)
- H2O2 + Thyroglobulin 3,5-diiodotyrosine + Thyroglobulin 3-Iodotyrosine <=> 2 H2O + Thyroglobulin triiodothyronine + Thyroglobulin aminoacrylate (rxn12165, EC 1.11.1.8)
- I2 + Thyroglobulin 3-Iodotyrosine <=> H+ + I- + Thyroglobulin 3,5-diiodotyrosine (rxn39907)
- H2O2 + H+ + I- + Thyroglobulin 3-Iodotyrosine <=> 2 H2O + Thyroglobulin 3,5-diiodotyrosine (rxn52727)
- H2O2 + Thyroglobulin 3,5-diiodotyrosine + Thyroglobulin 3-Iodotyrosine <=> 2 H2O + Thyroglobulin aminoacrylate + [thyroglobulin]-3,3',5-triiodo-L-thyronine (rxn52728)